D-Phenylalanine
KEGG compound C02265
Also called: D-alpha-Amino-beta-phenylpropionic acid

Properties
* Formula: C9H11NO2
* Exact mass: 165.0790
* Mol weight: 165.19

Reactions
* ATP + L-Phenylalanine + H2O <=> AMP + Diphosphate + D-Phenylalanine (R00686, EC 5.1.1.11)
* D-Phenylalanine + H2O + Quinone <=> Phenylpyruvate + Ammonia + Hydroquinone (R01374, EC 1.4.5.1)
* D-Phenylalanine + 2-Oxoglutarate <=> Phenylpyruvate + D-Glutamate (R01582, EC 2.6.1.21)
* Acetyl-CoA + D-Phenylalanine <=> CoA + N-Acetyl-D-phenylalanine (R03903, EC 2.3.1.36)

Pathways
* Phenylalanine metabolism (map00360)
* D-Amino acid metabolism (map00470)
* Metabolic pathways (map01100)
* Taste transduction (map04742)

Classification
* Compounds with biological roles > Peptides > Amino acids > Other amino acids

Cross-references
* CAS: 673-06-3
* PubChem: 5326
* PDB-CCD: DPN[PDBj]
* NIKKAJI: J9.200B
